Arginase, mitochondrial

Organism: Arabidopsis thaliana

Subunits
Arginase 2, mitochondrial (ARGAH2, UniProt Q9ZPF5), EC 3.5.3.1. Catalyzes the hydrolysis of L-arginine to urea and L-ornithine. The latter can be utilized in the urea cycle or as a precursor for the synthesis of both polyamines and proline (By similarity).
Arginase 1, mitochondrial (ARGAH1, UniProt P46637), EC 3.5.3.1. Catalyzes the hydrolysis of L-arginine to urea and L-ornithine. The latter can be utilized in the urea cycle or as a precursor for the synthesis of both polyamines and proline (By similarity).

Reactions catalysed
L-Arginine + Water => Ornithine + Urea